MNXR172287: type 2 galactoside alpha-(1,2)-fucosyltransferase

Reaction: GDP (MNXM1103285) + alpha-L-Fuc-(1->2)-beta-D-Gal-(1->4)-D-GlcNAc (MNXM735746) = GDP-L-fucose (MNXM1364175) + beta-lactose (MNXM734837)
Not balanced or not checked.
EC numbers: 2.4.1; 2.4.1.344 (type 2 galactoside alpha-(1,2)-fucosyltransferase)

The same reaction in each source database:
- SABIO-RK 14423: Lactose + GDP-L-fucose = GDP + 2'-Fucosyllactose
